Organism: Homo sapiens

Regulation collected from pathway and interaction resources:
SEMA6D (Semaphorin-6D) acts on [this complex] [HPMR; PMID 14977921, 22325954, 26633812, 27533782]

Intercellular roles and location: adhesion, cell adhesion, cell surface, cell surface ligand, extracellular, plasma membrane, plasma membrane transmembrane, receptor, transmembrane

Target: PLXNA1+TREM2
Identifier: complex of Q9NZC2_Q9UIW2